Organisms with evidence: Amycolatopsis mediterranei, Salinispora arenicola, Amycolatopsis mediterranei U32
Source: MetaCyc
The source copy stores no step order; order and directions below are inferred from shared metabolites.

Reactions in order:
1. UDP-α-D-glucose + NAD+ => H+ + UDP-3-dehydro-α-D-glucose + NADH (EC 1.1.1.M53)
   enzyme: UDP-α-D-glucose 3-dehydrogenase [Amycolatopsis mediterranei], encoded by rifL (RAM_03210)
2. UDP-3-dehydro-α-D-glucose + L-glutamine <=> UDP-α-D-kanosamine + 2-oxoglutaramate (EC 2.6.1.M10)
   enzyme: UDP-3-dehydro-D-glucose transaminase [Amycolatopsis mediterranei], encoded by rifK (RAM_03205)
3. UDP-α-D-kanosamine + H2O => H+ + kanosamine + UDP (EC 3.1.4.M4)
   enzyme: UDP-α-D-kanosamine hydrolase [Amycolatopsis mediterranei], encoded by rifM (O52553)
4. kanosamine + ATP => H+ + D-kanosamine 6-phosphate + ADP (EC 2.7.1.179)
   enzyme: kanosamine 6-kinase [Amycolatopsis mediterranei], encoded by rifN (O52554); cofactors: Ni2+, Mn2+, Co2+, Mg2+; inhibited by Fe2+, Zn2+, Cu2+
5. D-kanosamine 6-phosphate => 3-amino-3-deoxy-D-fructose 6-phosphate (spontaneous)
6. aldehydo-D-ribose 5-phosphate + 3-amino-3-deoxy-D-fructose 6-phosphate => D-sedoheptulose 7-phosphate + 1-deoxy-1-imino-D-erythrose 4-phosphate (EC 2.2.1.-)
   enzyme: 1-deoxy-1-imino-D-erythrose 4-phosphate synthase, gene not recorded
7. 1-deoxy-1-imino-D-erythrose 4-phosphate + phosphoenolpyruvate + H2O => 4-amino-3,4-dideoxy-D-arabino-heptulosonate 7-phosphate + phosphate (EC 2.5.1.-)
   enzyme: 3,4-dideosy-4-amino-D-arabino-heptulosonate 7-phosphate synthase [Amycolatopsis mediterranei], encoded by rifH (O52550)
8. 4-amino-3,4-dideoxy-D-arabino-heptulosonate 7-phosphate => 5-deoxy-5-amino-3-dehydroquinate + phosphate (EC 4.2.1.M26)
   enzyme: aminodehydroquinate synthase [Amycolatopsis mediterranei], encoded by rifG (RAM_03190)
9. 5-deoxy-5-amino-3-dehydroquinate => 5-amino-5-deoxy-3-dehydroshikimate + H2O (EC 4.2.1.M25)
   enzyme: 5-deoxy-5-amino-3-dehydroquinate dehydratase [Amycolatopsis mediterranei], encoded by rifJ (Q7BUF8)
10. 5-amino-5-deoxy-3-dehydroshikimate => H+ + 3-amino-5-hydroxybenzoate + H2O (EC 4.2.1.144)
   enzyme: 3-amino-5-hydroxybenzoate synthase [Amycolatopsis mediterranei], encoded by rifK (RAM_03205); cofactors: pyridoxal 5'-phosphate
11. 3-amino-5-hydroxybenzoate + ATP + an [acp] domain within a polyketide synthase => 3-amino-5-hydroxybenzoyl-[rifamycin PKS] + AMP + diphosphate (EC 6.2.1.74)
   enzyme: 3-amino-5-hydroxybenzoate:rifamycin PKS ligase, gene not recorded
   follows step 16
12. 3-amino-5-hydroxybenzoyl-[rifamycin PKS] + 2 (S)-methylmalonyl-CoA + malonyl-CoA + NADPH + 4 H+ => tetraketide-[rifamycin PKS] + 3 coenzyme A + NADP+ + 3 CO2 (EC 2.3.1.-)
   enzyme: tetraketide-[rifamycin PKS] synthase, gene not recorded (protein rifamycin polyketide synthase A monomer); cofactors: 4'-phosphopantetheine
13. tetraketide-[rifamycin PKS] + oxygen + NADPH + H+ => 7-(3-amino-2,5-dihydroxyphenyl)-7-hydroxy-2,6-dimethyl-3,5-dioxoheptanoyl-[rifamycin PKS] + H2O + NADP+ (EC 1.14.13.M73)
   enzyme: 7-(3-amino-5-hydroxyphenyl)-7-hydroxy-2,6-dimethyl-3,5-dioxoheptanoyl-[rifamycin PKS] 2-hydroxylase [Amycolatopsis mediterranei], encoded by rif19 (Q9AE02); cofactors: FAD
14. 7-(3-amino-2,5-dihydroxyphenyl)-7-hydroxy-2,6-dimethyl-3,5-dioxoheptanoyl-[rifamycin PKS] + an oxidized unknown electron carrier => 7-(5-amino-3,6-dioxocyclohexa-1,4-dien-1-yl)-7-hydroxy-2,6-dimethyl-3,5-dioxoheptanoyl-[rifamycin PKS] + a reduced unknown electron carrier
   no enzyme is linked to this step in the database
15. 7-(5-amino-3,6-dioxocyclohexa-1,4-dien-1-yl)-7-hydroxy-2,6-dimethyl-3,5-dioxoheptanoyl-[rifamycin PKS] + 6 (S)-methylmalonyl-CoA + malonyl-CoA + 6 NADPH + 13 H+ => an undecaketide-[rifamycin-PKS] + 7 coenzyme A + 6 NADP+ + 7 CO2 + 3 H2O
   enzyme: undecaketide-[rifamycin PKS] synthase, gene not recorded (protein rifamycin polyketide synthase E subunit + rifamycin polyketide synthase D subunit + rifamycin polyketide synthase C subunit + rifamycin polyketide synthase B subunit); cofactors: 4'-phosphopantetheine
16. an undecaketide-[rifamycin-PKS] => proansamycin X + an [acp] domain within a polyketide synthase (EC 2.3.1.M72)
   enzyme: rifamycin amide synthase [Amycolatopsis mediterranei], encoded by rifF (RAM_03180)
17. proansamycin X + NADP+ => 34α-deoxy-rifamycin W + NADPH + H+ (EC 1.3.1.-)
   no enzyme is linked to this step in the database
18. 34α-deoxy-rifamycin W + 5 oxygen + 10 reduced ferredoxin [iron-sulfur] cluster + 10 H+ => 25-O-deacetyl-27-O-demethylrifamycin S + CO2 + 7 H2O + 10 oxidized ferredoxin [iron-sulfur] cluster (EC 1.14.15.-)
   enzyme: 25-O-deacetyl-27-O-demethylrifamycin S synthase [Salinispora arenicola], encoded by Sare_1259 (A8M6D9)
   enzyme: 25-O-deacetyl-27-O-demethylrifamycin S synthase [Amycolatopsis mediterranei], encoded by rif5 (O52561)
19. 25-O-deacetyl-27-O-demethylrifamycin S + a reduced unknown electron carrier => 25-O-deacetyl-27-O-demethylrifamycin SV + an oxidized unknown electron carrier
   no enzyme is linked to this step in the database
20. 25-O-deacetyl-27-O-demethylrifamycin SV + acetyl-CoA => 27-O-demethyl-rifamycin SV + coenzyme A (EC 2.3.1.-)
   enzyme: 27-O-demethyl-25-O-desacetyl-rifamycin SV O-acetyltransferase [Amycolatopsis mediterranei], encoded by rif20 (Q9AE01)
21. S-adenosyl-L-methionine + 27-O-demethyl-rifamycin SV => S-adenosyl-L-homocysteine + rifamycin SV + H+ (EC 2.1.1.315)
   enzyme: 27-O-demethyl-rifamycin SV methyltransferase [Amycolatopsis mediterranei], encoded by rif14 (RAM_03320); inhibited by Co2+, Ni2+, Zn2+, Ca2+, Mg2+
22. rifamycin SV + oxygen => rifamycin S + hydrogen peroxide (spontaneous)
23. rifamycin S + D-xylulose 5-phosphate => rifamycin L + D-glyceraldehyde 3-phosphate
   enzyme: rifamycin S transketolase [Amycolatopsis mediterranei U32], encoded by rif15b (A0A0H3CV00) + rif15a (A0A0H3CYV1); cofactors: Mg2+, thiamine diphosphate
24. rifamycin L + oxygen + 2 reduced ferredoxin [iron-sulfur] cluster + 2 H+ => rifamycin O + 2 H2O + 2 oxidized ferredoxin [iron-sulfur] cluster (EC 1.14.19.-)
   enzyme: rifamycin L oxidase [Amycolatopsis mediterranei U32], encoded by rif16 (A0A0H3CVZ6)
25. rifamycin O + NADPH => rifamycin B + NADP+ (spontaneous)

Genes (16): rifL, rifK, rifM, rifN, rifH, rifG, rifJ, rif19, rifF, Sare_1259, rif5, rif20, rif14, rif15b, rif15a, rif16

Pathway name: superpathway of rifamycin B biosynthesis

Identifier: PWY-5993
Pathway class: Antibiotic Biosynthesis
Sub-pathways: kanosamine biosynthesis I; 3-amino-5-hydroxybenzoate biosynthesis; rifamycin B biosynthesis
Expected taxonomic range: Actinobacteria
Key reactions: UDP-3-dehydro-D-glucose transaminase; UDP-alpha-D-glucose 3-dehydrogenase
